polarized neurite growth (neurite growth, neuronal differentiation, polarization)
Signalling relations curated in SPIKE. Organism: Homo sapiens.

Upstream: MARK1 activates (+) polarized neurite growth by indirect. through phosphorylation of MAPT (tau), which leads to its dissociation from MTs, making them labile and increasing MT dynamics to enable neurite outgrowth and polarization [Biernat 2002, PMID 12429843]
Upstream: MARK2 activates (+) polarized neurite growth by indirect. through phosphorylation of MAPT (tau), which leads to its dissociation from MTs, making them labile and increasing MT dynamics to enable neurite outgrowth and polarization [Biernat 2002, PMID 12429843]